Histidine Metabolism in Escherichia coli LF82
Subsystem of iLF82_1304, a genome-scale metabolic model of Escherichia coli LF82. It holds 10 reactions and 9 genes.

1. Phosphoribosylpyrophosphate synthetase, EC 2.7.6.1
   ATP + Alpha-D-Ribose 5-phosphate <-> AMP + H+ + 5-Phospho-alpha-D-ribose 1-diphosphate  (cytosol)
   Genes: prs [LF82_1744]

2. ATP phosphoribosyltransferase, EC 2.4.2.17
   ATP + 5-Phospho-alpha-D-ribose 1-diphosphate -> Diphosphate + 1-(5-Phosphoribosyl)-ATP  (cytosol)
   Genes: hisG [LF82_1003]

3. Phosphoribosyl-ATP pyrophosphatase, EC 3.6.1.31
   H2O + 1-(5-Phosphoribosyl)-ATP -> H+ + Diphosphate + 1-(5-Phosphoribosyl)-AMP  (cytosol)
   Genes: hisI [LF82_1005]

4. Phosphoribosyl-AMP cyclohydrolase, EC 3.5.4.19
   H2O + 1-(5-Phosphoribosyl)-AMP -> 1-(5-Phosphoribosyl)-5-[(5-phosphoribosylamino)methylideneamino]imidazole-4-carboxamide  (cytosol)
   Genes: hisI [LF82_1005]

5. 1-(5-phosphoribosyl)-5-[(5-phosphoribosylamino)methylideneamino)imidazole-4-carboxamide isomerase, EC 5.3.1.16
   1-(5-Phosphoribosyl)-5-[(5-phosphoribosylamino)methylideneamino]imidazole-4-carboxamide <-> 5-[(5-phospho-1-deoxyribulos-1-ylamino)methylideneamino]-1-(5-phosphoribosyl)imidazole-4-carboxamide  (cytosol)
   Genes: hisA [LF82_0998]

6. Imidazole-glycerol-3-phosphate synthase, EC 4.1.3.-, 2.4.2.-
   L-Glutamine + 5-[(5-phospho-1-deoxyribulos-1-ylamino)methylideneamino]-1-(5-phosphoribosyl)imidazole-4-carboxamide -> 5-Amino-1-(5-Phospho-D-ribosyl)imidazole-4-carboxamide + D-erythro-1-(Imidazol-4-yl)glycerol 3-phosphate + L-Glutamate + H+  (cytosol)
   Genes: hisH [LF82_1004] and hisF [LF82_1002]

7. Imidazoleglycerol-phosphate dehydratase, EC 4.2.1.19
   D-erythro-1-(Imidazol-4-yl)glycerol 3-phosphate -> H2O + 3-(Imidazol-4-yl)-2-oxopropyl phosphate  (cytosol)
   Genes: hisB [LF82_0999]

8. Histidinol-phosphate transaminase, EC 2.6.1.9
   L-Glutamate + 3-(Imidazol-4-yl)-2-oxopropyl phosphate -> 2-Oxoglutarate + L-Histidinol phosphate  (cytosol)
   Genes: hisC [LF82_1000]

9. Histidinol-phosphatase, EC 3.1.3.15
   H2O + L-Histidinol phosphate -> L-Histidinol + Phosphate  (cytosol)
   Genes: hisB [LF82_0999]

10. Histidinol dehydrogenase, EC 1.1.1.23
   H2O + L-Histidinol + 2 NAD+ -> 3 H+ + L-Histidine + 2 NADH  (cytosol)
   Genes: hisD [LF82_1001]